MNXR143746: T6-HMC-alpha-glucosyl transferase

Reaction: UDP (MNXM1102128) + an alpha-glucosyl-hydroxymethylcytosine in DNA (MNXM15915) + H(+) (MNXM1) = UDP-alpha-D-glucose (MNXM1364019) + a 5-hydroxymethylcytosine in DNA (MNXM726898)
Mass and charge balanced.
Compounds:
- UDP (MNXM1102128; chebi:58223), C9H11N2O12P2, charge -3, SMILES O=C1C=CN([C@@H]2O[C@H](COP(=O)([O-])OP(=O)([O-])[O-])[C@@H](O)[C@H]2O)C(=O)N1
- an alpha-glucosyl-hydroxymethylcytosine in DNA (MNXM15915; metacycM:Alpha-Glycosylated-Hydroxymethyl-DNAs), C16H23N3O16P2*2, charge -2, SMILES [*]OP(=O)([O-])OC[C@H]1O[C@@H](N2C=C(CO[C@H]3O[C@H](CO)[C@@H](O)[C@H](O)[C@H]3O)C(N)=NC2=O)C[C@@H]1OP(=O)([O-])O[*]
- H(+) (MNXM1; mnx:PROTON), H, charge 1, SMILES [H+]
- UDP-alpha-D-glucose (MNXM1364019; chebi:58885), C15H22N2O17P2, charge -2, SMILES O=C1C=CN([C@@H]2O[C@H](COP(=O)([O-])OP(=O)([O-])O[C@H]3O[C@H](CO)[C@@H](O)[C@H](O)[C@H]3O)[C@@H](O)[C@H]2O)C(=O)N1
- a 5-hydroxymethylcytosine in DNA (MNXM726898; metacycM:DNA-Hydroxymethyl-cytosines), C10H13N3O11P2*2, charge -2, SMILES [*]OP(=O)([O-])OC[C@H]1O[C@@H](N2C=C(CO)C(N)=NC2=O)C[C@@H]1OP(=O)([O-])O[*]
EC numbers: 2.4.1.26 (DNA alpha-glucosyltransferase)

The same reaction in each source database:
- MetaCyc 2.4.1.26-RXN: UDP-alpha-D-glucose + a 5-hydroxymethylcytosine in DNA => UDP + an alpha-glucosyl-hydroxymethylcytosine in DNA + H+
- ModelSEED rxn17590 (T6-HMC-alpha-glucosyl transferase; 2.4.1.26-RXN.c; DNA alpha-glucosyltransferase; T2-HMC-alpha-glucosyl transferase; T4-HMC-alpha-glucosyl transferase; UDP-glucose-DNA alpha-glucosyltransferase; UDP-glucose:DNA alpha-D-glucosyltransferase; uridine diphosphoglucose-deoxyribonucleate alpha-glucosyltransferase): DNA-Hydroxymethyl-cytosines + UDP-GLUCOSE = UDP + Alpha-Glycosylated-Hydroxymethyl-DNAs
- ModelSEED rxn46143: UDP-glucose + DNA-Hydroxymethyl-cytosines = UDP + Alpha-Glycosylated-Hydroxymethyl-DNAs
